Relations of Homo sapiens ITM2C in Comparative Toxicogenomics Database, through Pathway Commons
This database curates links between chemicals and genes. Its gene-to-gene pairs are inferred by rule, often only because both genes are linked to the same chemical, so the cited papers may not show a direct effect.

ITM2C has its expression controlled by NOG [PMID 27188386].
ITM2C is affected by 17beta-estradiol [PMID 17404688]; 2-methylcholine [PMID 21179406]; Arsenic [PMID 24525453, 25304211, 35994080]; N(alpha)-methyl-L-tryptophan [PMID 31054353]; Selenium [PMID 19244175]; Vitamin E [PMID 19244175]; Zinc deficiency [PMID 22171008]; aflatoxin B1 [PMID 22100608]; all-trans-retinoic acid [PMID 20488242, 33167477]; atrazine [PMID 22378314]; benzo[a]pyrene [PMID 27901495, 30453624, 34015484]; bisphenol A [PMID 30903817, 31601247, 32981897, 37567409]; cyclosporin A [PMID 25562108, 27989131]; cytarabine [PMID 21198554]; dorsomorphin [PMID 27188386]; doxorubicin [PMID 29803840]; fulvestrant [PMID 31601247]; gallic acid [PMID 34408198]; ivermectin [PMID 32959892]; lead(0) [PMID 28903495]; paracetamol [PMID 22230336]; phenylmercury acetate [PMID 26272509, 27188386]; potassium dichromate [PMID 23718831]; progesterone [PMID 17404688]; selenomethionine [PMID 17222674].
ITM2C is affected by silicon dioxide [PMID 25895662]; urethane [PMID 28818685]; valproic acid [PMID 24935251, 25979313, 28001369, 29154799].